Reaction: menaquinone:oxidized-dithiothreitol oxidoreductase
KEGG reaction R09992

Equation
2,3-Epoxymenaquinone + Dithiothreitol <=> Menaquinone + Oxidized dithiothreitol + H2O

Compounds
H2O (C00001, H2O)
Dithiothreitol (C00265, C4H10O2S2)
Menaquinone (C00828, C16H16O2(C5H8)n)
Oxidized dithiothreitol (C01119, C4H8O2S2)
2,3-Epoxymenaquinone (C20265, C16H16O3(C5H8)n)

Substrate-product pairs
Menaquinone / 2,3-Epoxymenaquinone (RC01562)

Pathways
Ubiquinone and other terpenoid-quinone biosynthesis (map00130)
Metabolic pathways (map01100)
Biosynthesis of secondary metabolites (map01110)
Biosynthesis of cofactors (map01240)

Enzymes
1.1.4.2 Transferred to (EC 1.17.4.4)

Orthologs
vitamin-K-epoxide reductase (warfarin-sensitive) (VKORC1, K05357): human VKORC1L1, VKORC1
